Caption: The synthesis of serotonin from tryptophan catalyzed by TPH and AADC. Serotonin is stored in synaptic vesicles mediated by VMAT. Following release from the terminal, serotonin diffuses to both synaptic and extrasynaptic serotonin receptors. Serotonin is taken back up into the terminal by the SERT and metabolized by MAO to 5-HIAA. 5-HIAA: 5-hydroxyindole acetic acid; AADC: Aromatic amino acid decarboxylase; MAO: Monoamine oxidase; SERT: Serotonin transporter; TPH: Tryptophan hydroxylase; VMAT: Vesicular monoamine transporter.
Paper: α-methyl-l-tryptophan: mechanisms for tracer localization of epileptogenic brain regions. Diane C Chugani. Biomark Med. ;5(5):567-575. PMC3399668, F2
Pathway figure: Alpha-methyl-l-tryptophan: mechanisms for tracer localization of epileptogenic brain regions
